One subsystem of Kulyashov2020 - Genome-Scale Metabolic Model for Geobacillus icigianus (BioModels BIOMD0000001091), a genome-scale metabolic model of Geobacillus icigianus: 14 reactions and 18 genes.
The model assigns no subsystems; reactions are grouped by the KEGG pathway of their KEGG reaction, so a group may be only a fragment of its pathway.

reaction | equation | compartment | EC | gene rule | PMID
UDP-N-acetylmuramate:L-alanine ligase (ADP-forming) | L-Alanine + ATP + UDP-MurNAc → ADP + H+ + Phosphate + UDP-N-acetylmuramoyl-L-alanine | cytosol | 6.3.2.8 | EP10_13950 and KFX31796.1 | -
UDP-N-acetylmuramoyl-L-alanine:D-glutamate ligase(ADP-forming) | ATP + D-Glutamate + UDP-N-acetylmuramoyl-L-alanine → ADP + H+ + Phosphate + UDP-N-acetylmuramoyl-L-alanyl-D-glutamate | cytosol | 6.3.2.9 | EP10_14625 | -
UDP-N-acetylmuramoyl-L-alanyl-D-glutamate:L-lysine gamma-ligase (ADP-forming) | ATP + L-Lysine + UDP-N-acetylmuramoyl-L-alanyl-D-glutamate ⇌ ADP + H+ + Phosphate + UDP-N-acetylmuramoyl-L-alanyl-D-glutamyl-L-lysine | cytosol | 6.3.2.7 | EP10_05630 | -
UDP-N-acetylmuramoyl-L-alanyl-D-glutamate:(L)-meso-2,6-diaminoheptanedioate gamma-ligase (ADP-forming) | meso-2,6-Diaminopimelate + ATP + UDP-N-acetylmuramoyl-L-alanyl-D-glutamate → ADP + H+ + Phosphate + UDP-N-acetylmuramoyl-L-alanyl-D-gamma-glutamyl-meso-2-6-diaminopimelate | cytosol | 6.3.2.13 | KFX31677.1 and EP10_14610 | -
UDP-N-acetylmuramoyl-L-alanyl-D-glutamyl-meso-2,6-diaminoheptanedioate:D-alanyl-D-alanine ligase(ADP-forming) | ATP + Ala-Ala + UDP-N-acetylmuramoyl-L-alanyl-D-gamma-glutamyl-meso-2-6-diaminopimelate → ADP + H+ + Phosphate + UDP-N-acetylmuramoyl-L-alanyl-D-glutamyl-6-carboxy-L-lysyl-D-alanyl- D-alanine | cytosol | 6.3.2.10, 6.3.2.15 | - | -
UDP-N-acetylmuramoyl-L-alanyl-gamma-D-glutamyl-meso-2,6-diaminopimeloyl-D-alanyl-D-alanine:undecaprenyl-phosphate phospho-N-acetylmuramoyl-pentapeptide-transferase | Undecaprenylphosphate + UDP-N-acetylmuramoyl-L-alanyl-D-glutamyl-6-carboxy-L-lysyl-D-alanyl- D-alanine ⇌ Undecaprenyl-diphospho-N-acetylmuramoyl-L-alanyl-D-glutamyl-meso-2-6-diaminopimeloyl-D-alanyl-D-alanine + UMP | cytosol | 2.7.8.13 | KFX31679.1 and EP10_14620 | -
UDP-N-acetyl-D-glucosamine:undecaprenyl-diphospho-N-acetylmuramoyl-L-alanyl-gamma-D-glutamyl-meso-2,6-diaminopimeloyl-D-alanyl-D-alanine 4-beta-N-acetylglucosaminlytransferase | UDP-N-acetylglucosamine + Undecaprenyl-diphospho-N-acetylmuramoyl-L-alanyl-D-glutamyl-meso-2-6-diaminopimeloyl-D-alanyl-D-alanine ⇌ Undecaprenyl-diphospho-N-acetylmuramoyl--N-acetylglucosamine-L-ala-D-glu-meso-2-6-diaminopimeloyl-D-ala-D-ala + UDP | cytosol | 2.4.1.227 | EP10_18810 | -
UDPMurAc(oyl-L-Ala-D-gamma-Glu-L-Lys-D-Ala-D-Ala):undecaprenyl-phosphate phospho-N-acetylmuramoyl-pentapeptide-transferase | UDPMurAc(oyl-L-Ala-D-gamma-Glu-L-Lys-D-Ala-D-Ala) + Undecaprenylphosphate ⇌ MurAc(oyl-L-Ala-D-gamma-Glu-L-Lys-D-Ala-D-Ala)-diphospho- undecaprenol + UMP | cytosol | 2.7.8.13 | KFX31679.1 and EP10_14620 | -
UDP-N-acetyl-D-glucosamine:N-acetyl-alpha-D-muramyl(oyl-L-Ala-gamma-D-Glu-L-Lys-D-Ala-D-Ala)-diphosphoundecaprenol 4-beta-N-acetylglucosaminlytransferase | MurAc(oyl-L-Ala-D-gamma-Glu-L-Lys-D-Ala-D-Ala)-diphospho- undecaprenol + UDP-N-acetylglucosamine ⇌ Undecaprenyl-diphospho-N-acetylmuramoyl-(N-acetylglucosamine)-L-alanyl-gamma-D-glutamyl-L-lysyl-D-alanyl-D-alanine + UDP | cytosol | 2.4.1.227 | EP10_18810 | -
Undecaprenyl-diphospho-N-acetylmuramoyl-(N-acetylglucosamine)-L-alanyl-gamma-D-glutamyl-L-lysyl-D-alanyl-D-alanine:ammonia ligase (ADP-forming) | ATP + NH3 + Undecaprenyl-diphospho-N-acetylmuramoyl-(N-acetylglucosamine)-L-alanyl-gamma-D-glutamyl-L-lysyl-D-alanyl-D-alanine → ADP + H+ + Phosphate + Undecaprenyl-diphospho-N-acetylmuramoyl-(N-acetylglucosamine)-L-alanyl-D-isoglutaminyl-L-lysyl-D-alanyl-D-alanine | cytosol | 6.3.5.- | EP10_15795 and EP10_17525 | -
UDP-N-acetylmuramate:NADP+ oxidoreductase | NADP + UDP-MurNAc ⇌ H+ + NADPH + UDP-N-acetylglucosamine enolpyruvate | cytosol | 1.1.1.158, 1.3.1.98 | KFX33844.1 and EP10_08160 | -
Phosphoenolpyruvate:UDP-N-acetyl-D-glucosamine 1-carboxyvinyl-transferase | Phosphoenolpyruvate + UDP-N-acetylglucosamine ⇌ Phosphate + UDP-N-acetylglucosamine enolpyruvate | cytosol | 2.5.1.7 | KFX33110.1 and EP10_10315 and EP10_10100 and KFX33068.1 | -
undecaprenyl-diphosphate phosphohydrolase | H2O + Bactoprenyl diphosphate → 2 H+ + Phosphate + Undecaprenylphosphate | cytosol | 3.6.1.27 | EP10_18805 | -
D-alanine:D-alanine ligase (ADP-forming) | 2 D-Alanine + ATP → ADP + Ala-Ala + H+ + Phosphate | cytosol | 6.3.2.4 | - | -

Genes: EP10_18810, KFX31679.1, EP10_14620, EP10_05630, KFX31677.1, EP10_14610, EP10_15795, EP10_17525, EP10_13950, KFX31796.1, KFX33844.1, EP10_08160, KFX33110.1, EP10_10315, EP10_10100, KFX33068.1, EP10_14625, EP10_18805

Subsystem: Peptidoglycan biosynthesis